Riboflavin
Oncorhynchus mykiss, Comparative Toxicogenomics Database, MeSH D012256

Riboflavin results in decreased expression of mRNA:
- GH1, GPX1A, IGF1 (PMID 37944868)

Effects on cell and tissue processes:
- Riboflavin results in increased positive regulation of apoptotic DNA fragmentation, in Gonads, Cell Line (PMID 37944868)
